A KEGG ortholog group

Functional classification
* KEGG Orthology (KO) > Not Included in Pathway or Brite > Unclassified: genetic information processing > Viral proteins

The ortholog described above: Ackermannviridae homing endonuclease
KEGG ortholog K27234
